Pathway: protein glycosylation
Organism: Pan paniscus (Pygmy chimpanzee) (Bonobo)

Class: Protein modification

Member: Beta-1,3-galactosyltransferase 1, gene B3GALT1, UniProt Q7JK25, EC 2.4.1.86
  an N-acetyl-beta-D-glucosaminyl derivative + UDP-alpha-D-galactose => a beta-D-galactosyl-(1->3)-N-acetyl-beta-D-glucosaminyl derivative + UDP + H(+) [RHEA:53432]
  a beta-D-GlcNAc-(1->3)-beta-D-Gal-(1->4)-beta-D-Glc-(1<->1)-Cer(d18:1(4E)) + UDP-alpha-D-galactose => a beta-D-Gal-(1->3)-beta-D-GlcNAc-(1->3)-beta-D-Gal-(1->4)-beta-D-Glc-(1<->1')-Cer(d18:1(4E)) + UDP + H(+) [RHEA:16045]
  Cofactors: Mn(2+)
  Location: Golgi apparatus membrane; Single-pass type II membrane protein
  Function: Beta-1,3-galactosyltransferase that transfers galactose from UDP-galactose to substrates with a terminal beta-N-acetylglucosamine (beta-GlcNAc) residue. Involved in the biosynthesis of the carbohydrate moieties of glycolipids and glycoproteins.
Member: Beta-1,3-galactosyltransferase 5, gene B3GALT5, UniProt Q9N294, EC 2.4.1.-
  a globoside Gb4Cer (d18:1(4E)) + UDP-alpha-D-galactose => a globoside GalGb4Cer (d18:1(4E)) + UDP + H(+) [RHEA:41996]
  Location: Golgi apparatus membrane; Single-pass type II membrane protein
  Function: Catalyzes the transfer of Gal to GlcNAc-based acceptors with a preference for the core3 O-linked glycan GlcNAc(beta1,3)GalNAc structure. Can use glycolipid LC3Cer as an efficient acceptor (By similarity).
